GAS6-AS1 (Homo sapiens): relations recorded in Comparative Toxicogenomics Database

GAS6-AS1 is affected by N,N-diethyl-m-toluamide [PMID 28991164]; Nor-9-carboxy-delta9-THC [PMID 30521419]; aflatoxin B1 [PMID 27153756]; cadmium atom [PMID 35301059]; cisplatin [PMID 27392435]; fipronil [PMID 28991164]; methylisothiazolinone [PMID 31629900]; valproic acid [PMID 29154799].